Farnesene Biosynthesis (SMP0012049, PW012910)

Organism: Arabidopsis thaliana
Category: Metabolite Pathway / Metabolic

Reactions and transport:
1. Isopentenyl pyrophosphate <=> Dimethylallylpyrophosphate; catalyst: isopentenyl diphosphate isomerase (IPP1); EC 5.3.3.2; in Chloroplast
2. Isopentenyl pyrophosphate + Dimethylallylpyrophosphate <=> Geranyl-PP + Pyrophosphate; catalyst: geranylpyrophosphate synthase (GPS1); EC 2.5.1.1; in Chloroplast
3. Isopentenyl pyrophosphate + Geranyl-PP => Farnesyl pyrophosphate + Pyrophosphate; catalyst: (2E,6E)-farnesyl diphosphate synthase (FPS1); EC 2.5.1.10; in Chloroplast
4. Transport: Farnesyl pyrophosphate [Chloroplast] => Farnesyl pyrophosphate [Cytosol]; transporter: farnesyl diphosphate transporter (?)
5. Farnesyl pyrophosphate => (3E,6E)-α-Farnesene + Pyrophosphate; catalyst: (E,E)-alpha-farnesene synthase (TPS03); EC 4.2.3.46; in Cytosol
6. Farnesyl pyrophosphate => (Z,E)-α-farnesene + Pyrophosphate; catalyst: (Z,E)-alpha-farnesene synthase (?); EC 4.2.3.-; in Cytosol
7. Farnesyl pyrophosphate => Pyrophosphate + (E)-β-Farnesene; catalyst: sesquiterpene synthase (AT5G44630); EC 4.2.3.47; in Cytosol

Linked pathways:
Mevalonate Pathway via Isopentenyl pyrophosphate

Proteins:
farnesyl diphosphate transporter (?, Z0Z000); geranylpyrophosphate synthase (GPS1, Q5HZ00); isopentenyl diphosphate isomerase (IPP1, Q38929); (2E,6E)-farnesyl diphosphate synthase (FPS1, Q09152); sesquiterpene synthase (AT5G44630, Q4KSH9); (Z,E)-alpha-farnesene synthase (?, Z0Z000); (E,E)-alpha-farnesene synthase (TPS03, A4FVP2)

Metabolites:
(3E,6E)-α-Farnesene; (E)-β-Farnesene; (Z,E)-α-farnesene; Dimethylallylpyrophosphate; Farnesyl pyrophosphate; Geranyl-PP; Isopentenyl pyrophosphate; Pyrophosphate

Description:
Farnesene biosynthesis is a pathway that begins in the chloroplast and ends in the cytosol by which isopentenyl diphosphate becomes a farnesene, a set of six closely related chemical compounds which all are sesquiterpenes. alpha-Farnesene and beta-farnesene are isomers, differing by the location of one double bond. Two of the alpha-farnesene stereoisomers are reported to occur in nature. beta-Farnesene has only one naturally occurring isomer . First, isopentenyl diphosphate isomerase catalyzes the reversible synthesis of dimethylallyl diphosphate from isopentenyl diphosphate. This enzyme requires FAD, NAD(P)H, and a divalent cation (e.g. magnesium) as cofactors. Second, geranylpyrophosphate uses magnesium ion as a cofactor to convert dimethylallyl diphosphate into geranyl diphosphate. Third, (2E,6E)-farnesyl diphosphate synthase catalyzes the conversion of geranyl diphosphate into farnesyl diphosphate. Farnesyl diphosphate then must be transported out of the chloroplast and into the cytosol via a predicted farnesyl diphosphate transporter. Three different enzymes then convert farnesyl diphosphate into different farnesenes. (E,E)-alpha-farnesene synthase converts farnesyl diphosphate into (E,E)-alpha-farnesene. Sesquiterpene synthase converts farnesyl diphosphate into (E)-beta-farnesene. Both of these enzymes requires a magnesium or manganese ion as cofactors. A predicted enzyme, (Z,E)-alpha-farnesene synthase is theorized to catalyze the conversion of farnesyl diphosphate into (Z,E)-alpha-farnesene.

References:
PMID 8631820, PMID 20463089, PMID 9484444, PMID 9330910, PMID 27862469, PMID 11069698, PMID 15653808, PMID 10617197, PMID 9182568, PMID 10048488, PMID 12624761, PMID 9461215, PMID 15965019, PMID 15918888